RHEA:37307: glycyl-L-asparagine + H2O = L-asparagine + glycine

Participants:
- glycyl-L-asparagine [Gly-Asn zwitterion]: CHEBI:74391; formula C6H11N3O4, charge 0; SMILES NC(=O)C[C@H](NC(=O)C[NH3+])C(=O)[O-]
- H2O [water]: CHEBI:15377; formula H2O, charge 0; SMILES O
- L-asparagine [L-asparagine zwitterion]: CHEBI:58048; formula C4H8N2O3, charge 0; SMILES NC(=O)C[C@H]([NH3+])C(=O)[O-]
- glycine [glycine zwitterion]: CHEBI:57305; formula C2H5NO2, charge 0; SMILES [NH3+]CC(=O)[O-]
Reaction SMILES (left to right): NC(=O)C[C@H](NC(=O)C[NH3+])C(=O)[O-].[H]O[H]>>NC(=O)C[C@H]([NH3+])C(=O)[O-].[NH3+]CC(=O)[O-]
Status: approved, chemically balanced.
Cross-references: MetaCyc RXN0-6982
